A KEGG ortholog group

Pathways:
- Bile secretion (map04976)

Diseases:
- Primary bile acid malabsorption (H01016)

Functional classification:
- KEGG Orthology (KO) > Brite Hierarchies > Protein families: signaling and cellular processes > Transporters
- Transporters > Solute carrier family (SLC) > SLC51: Transporter of steroid-derived molecules

The ortholog described above: organic solute transporter subunit beta
KEGG ortholog K14361
Symbol: OSTBETA, OSTB, SLC51A2

Genes in model organisms:
- Homo sapiens (human): SLC51B
- Mus musculus (house mouse): Slc51b
- Rattus norvegicus (rat): Slc51b
- Danio rerio (zebrafish): si:cabz01068815.1

Cross-references:
- TC: 2.A.82.1

References:
- Seward DJ et al. Functional complementation between a novel mammalian polygenic transport complex and an evolutionarily ancient organic solute transporter, OSTalpha-OSTbeta. J Biol Chem 278:27473-82 (2003) doi:10.1074/jbc.M301106200
- Ballatori N et al. OST alpha-OST beta: a key membrane transporter of bile acids and conjugated steroids. Front Biosci 14:2829-44 (2009) doi:10.2741/3416
- Kosters A and Karpen SJ. Bile acid transporters in health and disease. Xenobiotica 38:1043-71 (2008) doi:10.1080/00498250802040584
